EC 4.2.2.8: heparin-sulfate lyase (BRENDA) (part 2 of 2)

Renaturation:
- temperature-induced reactivation of MBP-HepI, when the temperature is lowered from 35°C to 4°C, the rate constant of unfolding decreases by 6000times while that of refolding decreases by only 600times, MBP-HepI undergoes reactivation during the cooling treatment at 4°C after incubation at 35°C; Pedobacter heparinus [Chen 2011]

Application:
- analysis (analysis of heparitinase induced changes in Xenopus laevis embryos); Pedobacter heparinus [Brickman 1994]
- synthesis (construcution of a photoswitchable biocatalyst consisating of a heparinase III mutant K130C-N,N-dimethylacrylamide-co-4-phenyl azophenyl acrylate copolymer. Upon photoswitch, the enzymatic degradation of heparin can be artificially controlled to produce low molecular weight heparin with more uniform molecular weight and an increase in anticoagulant activity); Pedobacter heparinus [Gu 2018]

Names used:
- BT4657; Bacteroides thetaiotaomicron [Ulaganathan 2017]
- Hep I; Pedobacter heparinus [Raman 2010]
- Hep III; Pedobacter heparinus [Hashimoto 2014]
- heparin lyase; Pedobacter heparinus [Raman 2010]
- heparinase I; Pedobacter heparinus [Chen 2011]
- heparinase III; Pedobacter heparinus, Bacteroides stercoris [Pojasek 2000, Wei 2005, Rops 2007, Hyun 2010]
- heparitinase; Pedobacter heparinus, Bacteroides stercoris [Linhardt 1990, Hyun 2010]
- heparitinase I; Pedobacter heparinus [Babu 2010, Raman 2010]
- HepI; Pedobacter heparinus [Chen 2011]
- HepIII; Bacteroides thetaiotaomicron [Dong 2012, Ulaganathan 2017]

References:
[Linhardt 1990] Linhardt, R.J.; Turnbull, J.E.; Wang, H.M.; Lofanathan, D.; Gallagher, J.T. Examination of the substrate specificity of heparin and heparan sulfate lyases (1990), Biochemistry, 29, 2611-2617.
[Brickman 1994] Brickman, M.C.; Gerhart, J.C. Heparitinase inhibition of mesoderm induction and gastrulation in Xenopus laevis embryos (1994), Dev. Biol., 164, 484-501.
[Pojasek 2000] Pojasek, K.; Shriver, Z.; Hu, Y.; Sasisekharan, R. Histidine 295 and histidine 510 are crucial for the enzymatic degradation of heparan sulfate by heparinase III (2000), Biochemistry, 39, 4012-4019.
[Wei 2005] Wei, Z.; Lyon, M.; Gallagher, J.T. Distinct substrate specificities of bacterial heparinases against N-unsubstituted glucosamine residues in heparan sulfate (2005), J. Biol. Chem., 280, 15742-15748.
[Rops 2007] Rops, A.L.; Jacobs, C.W.; Linssen, P.C.; Boezeman, J.B.; Lensen, J.F.; Wijnhoven, T.J.; van den Heuvel, L.P.; van Kuppevelt, T.H.; van der Vlag, J.; Berden, J.H. Heparan sulfate on activated glomerular endothelial cells and exogenous heparinoids influence the rolling and adhesion of leucocytes (2007), Nephrol. Dial. Transplant., 22, 1070-1077.
[Babu 2010] Babu, P.; Kuberan, B. Fluorescent-tagged heparan sulfate precursor oligosaccharides to probe the enzymatic action of heparitinase I (2010), Anal. Biochem., 396, 124-132.
[Hyun 2010] Hyun, Y.J.; Lee, J.H.; Kim, D.H. Cloning, overexpression, and characterization of recombinant heparinase III from Bacteroides stercoris HJ-15 (2010), Appl. Microbiol. Biotechnol., 86, 879-890.
[Raman 2010] Raman, K.; Kuberan, B. Differential effects of heparitinase I and heparitinase III on endothelial tube formation in vitro (2010), Biochem. Biophys. Res. Commun., 398, 191-193.
[Chen 2011] Chen, S.; Ye, F.; Chen, Y.; Chen, Y.; Zhao, H.; Yatsunami, R.; Nakamura, S.; Arisaka, F.; Xing, X.H. Biochemical analysis and kinetic modeling of the thermal inactivation of MBP-fused heparinase I: implications for a comprehensive thermostabilization strategy (2011), Biotechnol. Bioeng., 108, 1841-1851.
[Hashimoto 2014] Hashimoto, W.; Maruyama, Y.; Nakamichi, Y.; Mikami, B.; Murata, K. Crystal structure of Pedobacter heparinus heparin lyase Hep III with the active site in a deep cleft (2014), Biochemistry, 53, 777-786.
[Dong 2012] Dong, W.; Lu, W.; McKeehan, W.L.; Luo, Y.; Ye, S. Structural basis of heparan sulfate-specific degradation by heparinase III (2012), Protein Cell, 3, 950-961.
[Ulaganathan 2017] Ulaganathan, T.; Shi, R.; Yao, D.; Gu, R.X.; Garron, M.L.; Cherney, M.; Tieleman, D.P.; Sterner, E.; Li, G.; Li, L.; Linhardt, R.J.; Cygler, M. Conformational flexibility of PL12 family heparinases structure and substrate specificity of heparinase III from Bacteroides thetaiotaomicron (BT4657) (2017), Glycobiology, 27, 176-187 .
[Gu 2018] Gu, Y.; Wu, X.; Liu, H.; Pan, Q.; Chen, Y. Photoswitchable heparinase III for enzymatic preparation of low molecular weight heparin (2018), Org. Lett., 20, 48-51 .